Bradykinin Metabolism (PW124024)

Organism: Homo sapiens
Category: Metabolic

Proteins:
Kininogen-1 (KNG1, P01042); Plasma kallikrein (KLKB1, P03952)

Compounds and other labels in the diagram:
Cortexolone; Kininogen-1